10 reactions in ModelSEED biochemistry, ordered through shared intermediates.

1. NADPH + O2 + Naringenin => 2 H2O + NADP + Apigenin
  RXN-7650.c, rxn24347
2. S-Adenosyl-L-methionine + Apigenin <=> S-Adenosyl-homocysteine + H+ + Genkwanin
  unnamed reaction, rxn47738
3. O2 + Genkwanin + Reduced flavin <=> H2O + H+ + Flavin + 5,6-dihydroxy-2-(4-hydroxyphenyl)-7-methoxy-4H-1-benzopyran-4-one
  unnamed reaction, rxn41137
4. S-Adenosyl-L-methionine + 5,6-dihydroxy-2-(4-hydroxyphenyl)-7-methoxy-4H-1-benzopyran-4-one <=> S-Adenosyl-homocysteine + H+ + Scrophulein
  scutellarein 7-methylester 6-O-methyltransferase, rxn46800
5. S-Adenosyl-L-methionine + Scrophulein <=> S-Adenosyl-homocysteine + H+ + 4H-1-Bbenzopyran-4-one, 5-hydroxy-6,7-dimethoxy-2-(4-methoxyphenyl)-
  unnamed reaction, rxn43394
6. O2 + Naringenin + Reduced flavin <=> 2 H2O + 2 H+ + Apigenin + Flavin
  unnamed reaction, rxn43950
7. S-Adenosyl-L-methionine + 5,6-dihydroxy-7-methoxy-2-(4-methoxyphenyl)-4H- <=> S-Adenosyl-homocysteine + H+ + 4H-1-Bbenzopyran-4-one, 5-hydroxy-6,7-dimethoxy-2-(4-methoxyphenyl)-
  unnamed reaction, rxn41851
8. S-Adenosyl-L-methionine + Genkwanin <=> S-Adenosyl-homocysteine + H+ + Apigenin dimethylether
  unnamed reaction, rxn46182
9. O2 + Apigenin dimethylether + Reduced flavin <=> H2O + H+ + Flavin + 5,6-dihydroxy-7-methoxy-2-(4-methoxyphenyl)-4H-
  unnamed reaction, rxn48175
10. S-Adenosyl-L-methionine + 5,6-dihydroxy-2-(4-hydroxyphenyl)-7-methoxy-4H-1-benzopyran-4-one <=> S-Adenosyl-homocysteine + H+ + 5,6-dihydroxy-7-methoxy-2-(4-methoxyphenyl)-4H-
  unnamed reaction, rxn48093

The MetaCyc pathway above is salvigenin biosynthesis.
Classes: Flavone Biosynthesis; Flavonoid Biosynthesis; Phenylpropanoid Derivative Biosynthesis; Secondary Metabolite Biosynthesis